Pathway: glycine biosynthesis
Organism: Methanospirillum hungatei JF-1 (strain ATCC 27890 / DSM 864 / NBRC 100397 / JF-1)

Class: Amino-acid biosynthesis

Sub-pathway: glycine from L-serine
Step 1 of 1: Serine hydroxymethyltransferase, gene glyA (Mhun_0023), UniProt Q2FLH5, EC 2.1.2.1
  (6R)-5,10-methylene-5,6,7,8-tetrahydrofolate + glycine + H2O = (6S)-5,6,7,8-tetrahydrofolate + L-serine [RHEA:15481]
  Cofactors: pyridoxal 5'-phosphate
  Location: Cytoplasm
  Evidence for the pathway: by sequence model
